Ortholog: acetyl-CoA:lysine N6-acetyltransferase
KEGG ortholog K18854
Symbol: LYC1
EC: 2.3.1.306

[Reactions catalysed]
- L-Lysine + Acetyl-CoA <=> N6-Acetyl-L-lysine + CoA (R00454)
- Acetyl phosphate + L-Lysine <=> Orthophosphate + N6-Acetyl-L-lysine (R01620)

[Pathways]
- Lysine degradation (map00310)
- Metabolic pathways (map01100)

[Functional classification]
- Enzymes > 2. Transferases > 2.3  Acyltransferases > 2.3.1  Transferring groups other than aminoacyl groups > 2.3.1.306  acetyl-CoA:lysine N6-acetyltransferase

[Cross-references]
- COG: COG3393

[References]
- Beckerich JM et al. LYC1 is the structural gene for lysine N-6-acetyl transferase in yeast. Curr Genet 25:24-9 (1994) PMID:8082161
